# endomorphin-1
Type: peptide

Targets:
- δ receptor [OPRD1] (agonist, full agonist; pKi 6.1; human; PMID 9849897)
- μ receptor [OPRM1] (agonist, full agonist, selective; pKi 8.3; human; PMID 9849897, 9087409)